Organism: Escherichia coli K-12 MG1655
EC: 5.2.1.8
Location: Cytoplasm
General function: Posttranslational modification, protein turnover, chaperones
Specific function: PPIases accelerate the folding of proteins. It prefers amino acid residues with hydrophobic side chains like leucine and phenylalanine in the P1 position of the peptides substrates

Reactions:
Peptidylproline (omega = 180) <=> Peptidylproline (omega = 0)

Gene Ontology:
Function: catalytic activity; isomerase activity

References:
PMID 9278503, PMID 1379743, PMID 16738553, PMID 7878732, PMID 15322281, PMID 7925971, PMID 8163020

Protein: Peptidyl-prolyl cis-trans isomerase C (ppiC, b3775, UniProt P0A9L5); also called PPIase C, Par10, Parvulin, Rotamase C